ceanothic acid
Sus scrofa, Comparative Toxicogenomics Database, MeSH C107972

Effects on cell and tissue processes:
- [deoxynivalenol affects regulation of cellular metabolic process] which results in decreased abundance of ceanothic acid, in Intestinal Mucosa, Cell Line (PMID 35307453)
